Organism: Homo sapiens

Regulation collected from pathway and interaction resources:
1. MYCN (N-myc proto-oncogene protein) represses transcription of [this gene product] [TransmiR; PMID 27167114]

Target: hsa-miR-1268b
Identifier: MIMAT0018925